D-glycero-D-manno-heptose 1,7-bisphosphate + H2O = D-glycero-D-manno-heptose 1-phosphate + phosphate
Rhea reaction RHEA:48504

Left side:
- D-glycero-D-manno-heptose 1,7-bisphosphate [D-glycero-D-manno-heptose 1,7-bisphosphate(4−)]: CHEBI:59957; formula C7H12O13P2, charge -4; SMILES O=P([O-])([O-])OC[C@@H](O)[C@H]1OC(OP(=O)([O-])[O-])[C@@H](O)[C@@H](O)[C@@H]1O
- H2O [water]: CHEBI:15377; formula H2O, charge 0; SMILES O
Right side:
- D-glycero-D-manno-heptose 1-phosphate [D-glycero-D-manno-heptose 1-phosphate(2−)]: CHEBI:60002; formula C7H13O10P, charge -2; SMILES O=P([O-])([O-])OC1O[C@H]([C@H](O)CO)[C@@H](O)[C@H](O)[C@@H]1O
- phosphate [hydrogenphosphate]: CHEBI:43474; formula HO4P, charge -2; SMILES O=P([O-])([O-])O
Reaction SMILES (left to right): [H][C@]1([C@H](O)COP(=O)([O-])[O-])OC(OP(=O)([O-])[O-])[C@@H](O)[C@@H](O)[C@@H]1O.[H]O[H]>>[H][C@]1([C@H](O)CO)OC(OP(=O)([O-])[O-])[C@@H](O)[C@@H](O)[C@@H]1O.O=P([O-])([O-])O
Status: approved, chemically balanced.
General form of 2 reaction(s):
- D-glycero-beta-D-manno-heptose 1,7-bisphosphate + H2O = D-glycero-beta-D-manno-heptose 1-phosphate + phosphate (RHEA:28518)
- D-glycero-alpha-D-manno-heptose 1,7-bisphosphate + H2O = D-glycero-alpha-D-manno-heptose 1-phosphate + phosphate (RHEA:28522)

Enzymes curated in Swiss-Prot (4 proteins, 4 organisms):
- Chlorobaculum tepidum (strain ATCC 49652 / DSM 12025 / NBRC 103806 / TLS) (Chlorobium tepidum): gmhB, D-glycero-D-manno-heptose-1,7-bisphosphate 7-phosphatase (Q8KAY7)
- Thermoplasma acidophilum (strain ATCC 25905 / DSM 1728 / JCM 9062 / NBRC 15155 / AMRC-C165): gmhB, Probable D-glycero-D-manno-heptose-1,7-bisphosphate 7-phosphatase (Q9HKQ2)
- Thermoplasma volcanium (strain ATCC 51530 / DSM 4299 / JCM 9571 / NBRC 15438 / GSS1): gmhB, Probable D-glycero-D-manno-heptose-1,7-bisphosphate 7-phosphatase (Q97B60)
- Thermosynechococcus vestitus (strain NIES-2133 / IAM M-273 / BP-1): gmhB, D-glycero-D-manno-heptose-1,7-bisphosphate 7-phosphatase (Q8DH26)
